Pathway: pyridoxal 5'-phosphate biosynthesis
Organism: Mycolicibacterium smegmatis (strain ATCC 700084 / mc(2)155) (Mycobacterium smegmatis)

Class: Cofactor biosynthesis

Member: Pyridoxal 5'-phosphate synthase subunit PdxS, gene pdxS (MSMEG_2937), UniProt A0QWG8, EC 4.3.3.6
  aldehydo-D-ribose 5-phosphate + D-glyceraldehyde 3-phosphate + L-glutamine = pyridoxal 5'-phosphate + L-glutamate + phosphate + 3 H2O + H(+) [RHEA:31507]
  Function: Catalyzes the formation of pyridoxal 5'-phosphate from ribose 5-phosphate (RBP), glyceraldehyde 3-phosphate (G3P) and ammonia. The ammonia is provided by the PdxT subunit. Can also use ribulose 5-phosphate and dihydroxyacetone phosphate as substrates, resulting from enzyme-catalyzed isomerization of RBP and G3P, respectively.
  Evidence for the pathway: by sequence model
Member: Pyridoxal 5'-phosphate synthase subunit PdxT, gene pdxT (MSMEG_2939), UniProt A0QWH0, EC 4.3.3.6, 3.5.1.2
  aldehydo-D-ribose 5-phosphate + D-glyceraldehyde 3-phosphate + L-glutamine = pyridoxal 5'-phosphate + L-glutamate + phosphate + 3 H2O + H(+) [RHEA:31507]
  L-glutamine + H2O = L-glutamate + NH4(+) [RHEA:15889]
  Evidence for the pathway: by sequence model
